Reaction: 2 UDP (MNXM1102128) + Thermotoga maritima glycolipid 1 (MNXM148515) + 3 acyl carrier protein = 2 UDP-alpha-D-glucose (MNXM1364019) + 2 palmitoyl-[acyl-carrier protein] (MNXM728536) + glycerol (MNXM89612) + Decanoyl-ACP (n-C10:0ACP) (MNXM90236)
Not balanced or not checked.
Compounds:
- UDP (MNXM1102128; chebi:58223), C9H11N2O12P2, charge -3, SMILES O=C1C=CN([C@@H]2O[C@H](COP(=O)([O-])OP(=O)([O-])[O-])[C@@H](O)[C@H]2O)C(=O)N1
- Thermotoga maritima glycolipid 1 (MNXM148515; biggM:TM_GL1)
- acyl carrier protein (named as in the source reaction)
- UDP-alpha-D-glucose (MNXM1364019; chebi:58885), C15H22N2O17P2, charge -2, SMILES O=C1C=CN([C@@H]2O[C@H](COP(=O)([O-])OP(=O)([O-])O[C@H]3O[C@H](CO)[C@@H](O)[C@H](O)[C@H]3O)[C@@H](O)[C@H]2O)C(=O)N1
- palmitoyl-[acyl-carrier protein] (MNXM728536; chebi:5697), C16H31OS*, charge 0, SMILES [*]SC(=O)CCCCCCCCCCCCCCC
- glycerol (MNXM89612; chebi:17754), C3H8O3, charge 0, SMILES OCC(O)CO
- Decanoyl-ACP (n-C10:0ACP) (MNXM90236; biggM:dcaACP)

The same reaction in each source database:
- BiGG: 3 Acyl carrier protein + 2 H+ + 2 UDP C9H11N2O12P2 + Thermotoga maritima glycolipid 1 = Decanoyl-ACP (n-C10:0ACP) + Glycerol + 2 Palmitoyl-ACP (n-C16:0ACP) + 2 UDPglucose

Names: Thermotoga maritima glycolipid 1 formation

Source identifiers: BiGG TM_GL1
MetaNetX MNXR143413
